Sex Difference of Egfr Expression and Molecular Pathway in the Liver: Impact on Drug Design and Cancer Treatments?
Sex Difference of Egfr Expression and Molecular Pathway in the Liver: Impact on Drug Design and Cancer Treatments?. Lishi Wang, et al. J Cancer. 2016;7(6):671-680. PMC4829553, F3

Gene network of top 50 genes that are closely associated to Egfr in the male mouse liver and their network in the female liver. The 50 nodes in the graph below show the selected traits. Only nodes with the edges are displayed. The graph's canvas is 40.0 by 40.0 cm; the node labels are drawn with a 18.0 point font, and the edge labels are drawn with a 18.0 point font. A. Gene network in the female liver. The 684 edges between the nodes, filtered from the 1225 total edges and drawn as curves, show Pearson correlation coefficients greater than 0.5 or less than -0.5. B. Gen network in the liver of the male mice. The 366 edges between the nodes, filtered from the 1225 total edges and drawn as curves, show Pearson correlation coefficients greater than 0.5 or less than -0.5.

Possible Homo sapiens genes, matched automatically to the figure's text: FOXB1, FKBP11, DGCR6, CPB2, HNRNPK, E2F4, FARP1, IK, C8B, GNAT2, IDH2, EHHADH, GDPD1, IKBKG, AP2B1, AK2, EGFR, SLC27A5, MIF, TRAM1, TMED2, PTDSS1, SEC61B, PRDX2, SLC37A3, TFG, SEC61G, SLAMF9, SI, SSR1, RANBP1
Possible Mus musculus genes, matched automatically to the figure's text: Foxb1, Fkbp11, Dgcr6, Cpb2, Hnrnpk, E2f4, Farp1, Ik, Cd59a, C8b, Gnat2, Idh2, Ehhadh, Gdpd1, Ikbkg, Ap2b1, Ak2, Egfr, Slc27a5, Mif, Tram1, Tmed2, Ptdss1, Sec61b, Prdx2, Slc37a3, Tfg, Mmp23, Sec61g, Slamf9, Ssr1, Ranbp1
